MNXR109455: 1,2-dichloroethane halidohydrolase

Reaction: H(+) + 2-chloroethanol + chloride = 1,2-dichloroethane + H2O
Mass and charge balanced.
Compounds:
- H(+) (MNXM1; mnx:PROTON), H, charge 1, SMILES [H+]
- 2-chloroethanol (MNXM2318; chebi:28200), C2H5ClO, charge 0, SMILES OCCCl
- chloride (MNXM735978; chebi:17996), Cl, charge -1, SMILES [Cl-]
- 1,2-dichloroethane (MNXM3133; chebi:27789), C2H4Cl2, charge 0, SMILES ClCCCl
- H2O (WATER; mnx:WATER), H2O, charge 0, SMILES [H]O[H]
EC numbers: 3.8.1.5 (haloalkane dehalogenase)

The same reaction in each source database:
- KEGG R05284 (1,2-dichloroethane halidohydrolase): 1,2-Dichloroethane + H2O <=> 2-Chloroethanol + Hydrochloric acid
- MetaCyc DHLAXANAU-RXN (1,2-dichloroethane dehalogenase): 1,2-dichloroethane + H2O => 2-chloroethanol + chloride + H+
- Rhea 25185: 1,2-dichloroethane + H2O = 2-chloroethanol + chloride + H(+)
- ModelSEED rxn03596 (1,2-Dichloroethane halidohydrolase; 1,2-dichloroethane dehalogenase; R05284): H2O + Dutch liquid = H+ + Cl- + 2-Chloroethanol
